MNXR197948: 2-aminophenol 1,6-dioxygenase

Reaction: 2-aminophenol + O2 = (2Z,4E)-2-amino-6-oxohexa-2,4-dienoate
Mass and charge balanced.
Compounds:
- 2-aminophenol (MNXM1100; chebi:18112), C6H7NO, charge 0, SMILES NC1=C(O)C=CC=C1
- O2 (MNXM735438; chebi:15379), O2, charge 0, SMILES O=O
- (2Z,4E)-2-amino-6-oxohexa-2,4-dienoate (MNXM1371251; metacycM:2-AMINOMUCONATE_SEMIALDEHYDE), C6H7NO3, charge 0, SMILES [NH3+]/C(=C\C=C\C=O)C(=O)[O-]
EC numbers: 1.13.11.74 (2-aminophenol 1,6-dioxygenase)

The same reaction in each source database:
- MetaCyc RXN-8818: 2-aminophenol + dioxygen => (2Z,4E)-2-amino-6-oxohexa-2,4-dienoate
